Organism: Homo sapiens

Causal relations, from stimulus to outcome:
CHUK (Inhibitor of nuclear factor kappa-B kinase subunit alpha) is a component of IKK-complex (complex).
  Evidence (PMID 20300203; Homo sapiens): The kinase(s) responsible for the phosphorylation of the ikb inhibitors remained elusive for many years, until the biochemical purification of a cytoplasmic high-molecular weight complex migrating around 700900 kda and containing two related catalytic subunits, ikkalfa and ikkbeta.

IKBKG (NF-kappa-B essential modulator) is a component of IKK-complex (complex); acting in IKK-complex; target in IKK-complex.
  Evidence (PMID 12192055; Homo sapiens): The n-terminal domain of ikkgamma is required both for the binding of ikkalfa and ikkbeta and their assembly into a high-molecular-weight complex essential for activation
  Evidence (PMID 19666475; Mus musculus): Proinflammatory NF-kappaB activation requires the IkappaB (inhibitor of NF-kappaB) kinase (IKK) complex that contains two catalytic subunits named IKKalpha and IKKbeta and a regulatory subunit named NF-kappaB essential modulator (NEMO).

IKBKB (Inhibitor of nuclear factor kappa-B kinase subunit beta) is a component of IKK-complex (complex).
  Evidence (PMID 20300203; Homo sapiens): The kinase(s) responsible for the phosphorylation of the ikb inhibitors remained elusive for many years, until the biochemical purification of a cytoplasmic high-molecular weight complex migrating around 700900 kda and containing two related catalytic subunits, ikkalfa and ikkbeta.

NFKB1 (Nuclear factor NF-kappa-B p105 subunit) is a component of NfKb-p65/p50 (complex).
  Evidence (PMID 9450761; Homo sapiens): Here we report the crystal structure at 2.9 a resolution of the p50/p65 heterodimer bound to the kappab dna

TLR4 (Toll-like receptor 4) up-regulates the activity of TLR4 by binding.
  Evidence (PMID 22664090; Mus musculus): To initiate the innate immune response, Toll-like receptors (TLRs) associate with cytoplasmic adaptor proteins through TIR (Toll/interleukin-1 receptor) domain interactions. The four principal signaling adaptor proteins include MyD88, MAL, TRIF and TRAM, and the fifth protein SARM, involved in negative regulation of TLR pathways, is usually considered a part of the TIR domain-containing adaptor protein group

TLR4 up-regulates TLR4 by binding.
  Evidence (PMID 24352680; Homo sapiens): Upon activation, tlrs hetero- or homodimerize inducing the recruitment of adaptor proteins via the cytoplasmic tir domain

TLR4 up-regulates the activity of MYD88 by binding.
  Evidence (PMID 22664090; Mus musculus): To initiate the innate immune response, Toll-like receptors (TLRs) associate with cytoplasmic adaptor proteins through TIR (Toll/interleukin-1 receptor) domain interactions. The four principal signaling adaptor proteins include MyD88, MAL, TRIF and TRAM, and the fifth protein SARM, involved in negative regulation of TLR pathways, is usually considered a part of the TIR domain-containing adaptor protein group

TLR4 up-regulates TICAM2 by binding.
  Evidence (PMID 18221795; Homo sapiens): Mappit analysis of early toll-like receptor signalling events.

TLR4 up-regulates the activity of MAPK14 by phosphorylation.
  Evidence (PMID 28137827; Homo sapiens): Binding of S100A9 to TLR4 stimulates the phosphorylation of JNK, ERK1/2, and p38 MAPK, which leads to the activation of c-Jun, CREB, and NF-κB. Activation of neutrophils by S100A9 also proceeds via p38 MAPK, JNK, and ERK1/2 phosphorylation.

TLR4 up-regulates TIRAP by binding.
  Evidence (PMID 11544529; Homo sapiens): Mal (myd88-adapter-like) is required for toll-like receptor-4 signal transduction.

TLR4 up-regulates the activity of TICAM1 by binding.
  Evidence (PMID 22664090; Mus musculus): To initiate the innate immune response, Toll-like receptors (TLRs) associate with cytoplasmic adaptor proteins through TIR (Toll/interleukin-1 receptor) domain interactions. The four principal signaling adaptor proteins include MyD88, MAL, TRIF and TRAM, and the fifth protein SARM, involved in negative regulation of TLR pathways, is usually considered a part of the TIR domain-containing adaptor protein group

TLR4 up-regulates the activity of TIRAP by binding.
  Evidence (PMID 11544529; Homo sapiens, HEK-293 cell): Here we describe a protein, Mal (MyD88-adapter-like), which joins MyD88 as a cytoplasmic TlR-domain-containing protein in the human genome. Mal activates NF-_B, Jun amino-terminal kinase and extracellular signal-regulated kinase-1 and -2.

TLR4 up-regulates the activity of NfKb-p65/p50 (complex) (indirect).
  Evidence (PMID 7635431; Homo sapiens, macrophage): The activation of NF-kB is triggered by different stimuli, eg., lipopolysaccharides (LPSs), muramyl peptides, viruses,e inflammatory cytokines tumor necrosis factor-alpha(TNF-a) and interleukin (IL)-1b, irradiation, and reactive xygen intermediates (H2O2).

IL12A (Interleukin-12 subunit alpha) increases the expression of IFNG by transcriptional regulation (indirect).
  Evidence (PMID 10653850; Homo sapiens): IL-18, originally described as IFN-γ-inducing factor, is secreted from activated macrophages and Kupffer cells (1–3). The major activity associated with this cytokine is induction of IFN-γ production from CD4+ Th1 cells, T cells, B cells and NK cells, especially in collaboration with IL-12

IL12A up-regulates T_cell_activation (phenotype) (indirect).
  Evidence (PMID 10653850; Homo sapiens): IL-12 Synergizes With IL-18 or IL-1beta for IFN-gamma Production From Human T Cells. IL-12 and IL-18 acted in a synergistic manner for the development of T cells into IFN-γ-producing cells without their TCR. Here we show that IL-12 and IL-1beta synergistically induce T cells to proliferate and produce IFN-gamma without their TCR engagement. IL-12 stimulation induced an increase in the proportion of T cells positive for IL-18R engagement.

CLIP1 (CAP-Gly domain-containing linker protein 1) down-regulates the activity of TIRAP by binding.
  Evidence (PMID 29222167; Homo sapiens, HEK-293FT cell): CLIP170 promotes ubiquitination and degradation of TIRAP

SLC15A1 (Solute carrier family 15 member 1) up-regulates the activity of muramyl dipeptide (small molecule) by binding.
  Evidence (PMID 15521010; Homo sapiens, Caco-2/BBe cell): HPepT1 transports muralyl dipeptide (MDP), activating NF-kB.

NOTCH2 (Neurogenic locus notch homolog protein 2) down-regulates the activity of TRAF6 by binding.
  Evidence (PMID 31699119; Homo sapiens, nasopharyngeal carcinoma cell line): NOTCH2 attenuated the TRAF6-AKT signaling axis via an interaction between the NOTCH2 intracellular domain (N2ICD) and TRAF6, which inhibited epithelial-mesenchymal transition (EMT) and eventually suppressed NPC metastasis.

NOTCH2 increases the expression of NfKb-p65/p50 (complex) by transcriptional regulation (indirect).
  Evidence (PMID 31801970; Homo sapiens, PANC-1 cell): The interaction of Notch2 and MDK was observed in vitro, with the treatment of Notch2–positive PDAC cells with soluble MDK resulting in Notch2 activation and linked to upregulation of Notch downstream targets (Hes-1 and NF-kB/RelA)

TRIP6 (Thyroid receptor-interacting protein 6) up-regulates the activity of TRAF6 by binding.
  Evidence (PMID 34983535; Homo sapiens, THP-1 cell): Our results revealed that TRIP6 could enhance TRAF6 oligomerization and TRAF6 autoubiquitination through its interaction

SLC15A4 (Solute carrier family 15 member 4) up-regulates the activity of muramyl dipeptide (small molecule) by relocalization (indirect).
  Evidence (PMID 28450278; Homo sapiens, HEK-293-TrkB cell): SLC15A4 regulate MDP transport via bacterial ligands internalized endosomes.

ZNRF4 (E3 ubiquitin-protein ligase ZNRF4) destabilizes RIPK2 by ubiquitination.
  Evidence (PMID 28656966; Homo sapiens): Collectively, ZNRF4 degrades RIP2 protein by targeting the RIP2CARD domain in an E3-ubiquitin ligase activity dependent manner. Here we show that ZNRF4 induces K48-linked ubiquitination of RIP2 and promotes RIP2 degradation.

LUBAC (complex: RNF31, RBCK1) up-regulates the activity of RIPK2 by polyubiquitination at Lys61 (PLLDSERkDVLREAE).
  Evidence (PMID 33935757; Homo sapiens, epithelial stem cell): RIPK2 is subjected to N-terminal methionine (Met1)-linked polyubiquitination by LUBAC after the interaction between RIPK2 and XIAP. Thus, K63-linked polyubiquitination and recruitment of LUBAC are indispensable steps for NF-κB activation by RIPK2.

PKA (protein family: PRKACA, PRKACG, PRKACB) destabilizes ATG16L1 by phosphorylation at Ser268 (SRAATRRsVSSFPVP).
  Evidence (PMID 31580256; in vitro): PKA phosphorylates ATG16L1α at Ser268 and ATG16L1β at Ser269, driving phosphorylation-dependent degradation of ATG16L1 protein.

PKA (protein family) up-regulates the activity of LRP6 by phosphorylation at Thr1548 (YAPSRRMtSVATAKG).
  Evidence (PMID 21406690; in vitro): PKA phosphorylated LRP6, which enhanced the binding of Gα(s) to LRP6, its localization to the plasma membrane, and the production of cAMP in response to PTH. Only alteration of Thr1548 abolished the phosphorylation of LRP6C by PKA (Fig. 6B), and mass spectrometry analysis confirmed that Thr1548 was the PKA phosphorylation site in LRP6C (fig. S1).

PKA (protein family) up-regulates the activity of GATA3 by phosphorylation at Ser308 (IKPKRRLsAARRAGT).
  Evidence (PMID 16109788; Homo sapiens, MCF-7 cell): PKA-mediated phosphorylation increases the interaction between GATA3 and LRH-1 and the requirement for PKA in aromatase PII promoter stimulation involves at least three specific amino acid residues: GATA3 Ser308, GATA4 Ser261, and LRH-1 Ser469.

hsa-mir-483-3p (microRNA) represses the expression of STAT3 by post transcriptional regulation.
  Evidence (PMID 33546665; Homo sapiens, U2-OS cell): Mechanistically, miR-483 specifically targeted the 3' untranslated region (3'UTR) of STAT3 and repressed its expression.

hsa-miR-150-5p (microRNA) represses the expression of RIPK2 by post transcriptional regulation.
  Evidence (PMID 26391398; Mus musculus, RAW-264.7 cell): MiR-150 was identified as the Ac 2 PIM-sensitive miRNAs that targeted RIP2. Furthermore, macrophages transfected with specific miR-150 inhibitors either failed to reduce RIP2 expression and in the presence of Ac 2 PIM

hsamir7085p (microRNA) represses the expression of IKBKG by post transcriptional regulation.
  Evidence (PMID 25623956; Homo sapiens, human aortic endothelial cell): Transfection of endothelial cells with pre-miR-708 reduced IKK-γ protein levels compared to control groups.

hsa-mir-149-5p (microRNA) represses the expression of XIAP by post transcriptional regulation.
  Evidence (PMID 29731888; Homo sapiens, HO-8910PM): XIAP was identified as a direct target gene of miR-149 in ovarian cancer cells. It was further shown that XIAP expression was upregulated in ovarian cancer tissues and cell lines, while it was negatively correlated with miR-149 in these tissues and cells.

has-mir-126-3p (microRNA) represses the expression of VCAM1 by post transcriptional regulation.
  Evidence (PMID 26968021; Homo sapiens): The results suggest that miR-126a-3p could directly bind and inhibit the expression of VCAM-1.

has-mir-126-3p (microRNA) represses the expression of LRP6 by post transcriptional regulation.
  Evidence (PMID 25240815; Homo sapiens): These results provided strong evidence that LRP6 is a target of miR-126-3p in HCC and mediates the metastasis function of miR-126-3p in HCC.   MiR-126-3p inhibits HCC metastasis by directly targeting LRP6.
  Evidence (PMID 23811937; Mus musculus): To understand the role of LRP6 in miR-126-mediated Wnt/β-catenin signaling pathway, we examined the downstream gene expression after CVB3 infection. We confirmed that miR-126 mimetic suppressed LRP6 expression

has-mir-126-3p (microRNA) represses the expression of RHOU by post transcriptional regulation.
  Evidence (PMID 23811937; Mus musculus): To understand the role of and RHOU in miR-126-mediated Wnt/β-catenin signaling pathway, we examined the downstream gene expression after CVB3 infection. We first confirmed that miR-126 mimetic suppressed RHOU expression, while miR-126 inhibitor increased WRCH1 expression.

has-mir-126-3p (microRNA) represses the expression of SPRED1 by post transcriptional regulation.
  Evidence (PMID 26968021; Homo sapiens): The results suggest that miR-126a-3p could directly bind and inhibit the expression of SPRED1.

hsa-mir-519d-3p (microRNA) represses the expression of XIAP by post transcriptional regulation.
  Evidence (PMID 24790458; Homo sapiens, A2780/CDDP cell): Overexpression of miR-519d reduced XIAP expression at both the protein and mRNA levels.

hsa-miR-20b-5p (microRNA) represses the expression of STAT3 by post transcriptional regulation.
  Evidence (PMID 36157880; Mus musculus, BTO:0006483): MiR-20b is a downregulated miRNA that suppresses Th17 differentiation and reduces the severity of autoimmune inflammatory response by targeting ROR γ t and STAT3

hsa-miR-451a (microRNA) represses the expression of IL6R by post transcriptional regulation.
  Evidence (PMID 25623956; Homo sapiens, human aortic endothelial cell): Transfection of endothelial cells with pre-miR-451 reduced the protein and mRNA levels of IL-6R, compared to control groups.

hsa-miR-122-5p (microRNA) represses the expression of EGFR by post transcriptional regulation.
  Evidence (PMID 28641303; Homo sapiens, CACO-2 cell): MiR-122a could be a positive factor of zonulin by targeting EGFR, which increased the intestinal epithelial permeability in vivo and in vitro.

hsa-miR-21-5p (microRNA) represses the expression of TGFBR2 by post transcriptional regulation.
  Evidence (PMID 19816956; Homo sapiens, adipose-derived stem cell): Overexpression of miR-21 reduced both protein and mRNA levels of TGFBR2.

hsa-miR-148a-3p (microRNA) represses the expression of ADAM17 by post transcriptional regulation.
  Evidence (PMID 33356812; Homo sapiens, HCT-116 cell): Transfection of HCT116 with miR-148a inhibited ADAM17 expression and luciferase activity. MiR-148a directly suppresses ADAM17 in colonocytes and is downregulated in colon cancer.

hsa-miR-106a-5p (microRNA) represses the expression of STAT3 by post transcriptional regulation.
  Evidence (PMID 36157880; Mus musculus, BTO:0006483): Interestingly, MiR-106a has been reported to be a downregulated miRNA that suppresses Th17 differentiation and reduces the severity of autoimmune inflammatory response by targeting ROR γ t and STAT3

hsa-mir-186-5p (microRNA) represses the expression of XIAP by post transcriptional regulation.
  Evidence (PMID 30816481; Homo sapiens, cardiomyocyte cell line): The dual luciferase reporter gene experiment found that miR-186-5p could directly combine with the 3'-UTR of XIAP mRNA and further inhibit XIAP expression directly.

hsa-mir-431-5p (microRNA) represses the expression of XIAP by post transcriptional regulation.
  Evidence (PMID 33023644; Homo sapiens, fibroblast-like synoviocyte): MiR-431-5p directly targeted XIAP in RA FLS and showed an inverse correlation with XIAP levels in synovial tissues. Notably, XIAP silencing partially reversed the effects of miR-431-5p inhibition in RA FLS.

hsa-mir-98-5p (microRNA) represses the expression of CHUK by post transcriptional regulation.
  Evidence (PMID 25623956; Homo sapiens, human aortic endothelial cell): Transfection of endothelial cells with pre-miR-98 reduced CHUK levels, compared to control groups.

hsa-mir-146a-5p (microRNA) represses the expression of IRAK1 by post transcriptional regulation.
  Evidence (PMID 25623956; Homo sapiens, human aortic endothelial cell): MiR-146a has anti-inflammatory action by directly targeting IRAK to inhibit NF-κB signaling, which exerts negative feedback control on the biogenesis of this miR.

hsa-mir-145-5p (microRNA) represses the expression of ADAM17 by post transcriptional regulation.
  Evidence (PMID 23076445; Homo sapiens, U-251SP cell): Ectopic expression of miR-145 in U87 and U251n glioma cells caused decreased proliferation, migration and invasion with accompanying low protein expression of ADAM17.

hsa-mir23a3p (microRNA) represses the expression of XIAP by post transcriptional regulation.
  Evidence (PMID 29113338; Homo sapiens, MCF-7 cell): Forced expression of miR-23a significantly reduced XIAP expression and promoted autophagy, whereas down-regulation of miR-23a increased XIAP expression and suppressed autophagy in breast cancer cells. XIAP was confirmed as a direct target of miR-23a by a reporter assay using the 3'UTR of XIAP

hsa-miR-143-3p (microRNA) represses the expression of MAP3K7 by post transcriptional regulation.
  Evidence (PMID 26391398; Mus musculus, RAW-264.7 cell): To establish that Map3k7 is a true target of miR-143, we used classical luciferase assays on the 3'-UTR. Consistent with previous findings, Ac 2 PIM mimetics, or co-treatment of Ac 2 PIM with MDP or transfection with miR-143 (in the case of Map3k7) significantly reduced luciferase activity on the 3'-UTR of Map3k7 WT

muramyl dipeptide (small molecule) up-regulates the activity of NOD2 by binding.
  Evidence (PMID 23275943; Homo sapiens, HT-29 cell): MDP can activate several immune signaling pathways, including the NOD2-dependent pathway, through a specific interaction between NOD2 and MDP, resulting in nuclear factor-κB (NF-κB) activation.

muramyl dipeptide (small molecule) up-regulates the activity of TLR2 by binding.
  Evidence (PMID 38510686; Homo sapiens, colonic epithelial cell): The bacterial cell wall MDP (PGN) is a well-established Toll-like receptor 2 (TLR2) ligand, as demonstrated by the fact that TLR2-deficient mice display defective proinflammatory cytokine responses against PGN.

CHUK down-regulates NfKb-p65/p50 (complex) by phosphorylation.
  Evidence (PMID 10469655; Homo sapiens): All residues of p105 phosphorylated by ikka are c-terminal; the major phosphorylation region contains three serines (ser923; ser927;ser932) and two threonines (thr927 and thr391).

CHUK destabilizes NFKBIA by phosphorylation at Ser36 (RHDSGLDsMKDEEYE), Ser32 (LLDDRHDsGLDSMKD); acting in IKK-complex.
  Evidence (PMID 9346241; Homo sapiens, HeLa cell): We described the purification of a 900 kda protein kinase complex, the ikb kinase (ikk), that phosphorylates ikbalfa and ikbbeta at the sites that mediate their ubiquitination and degradation

CHUK destabilizes NFKB1 by phosphorylation at Ser932 (CDSGVETsFRKLSFT), Ser927 (DSDSVCDsGVETSFR), Ser923 (DELRDSDsVCDSGVE), Thr931 (VCDSGVEtSFRKLSF); acting in IKK-complex; target in NfKb-p65/p50.
  Evidence (PMID 10469655; Homo sapiens, HeLa cell): All residues of p105 phosphorylated by ikka are c-terminal; the major phosphorylation region contains three serines (ser923; ser927;ser932) and two threonines (thr927 and thr391).
  Evidence (PMID 11297557; Mus musculus, NIH-3T3 cell): The i b kinase (ikk) complex rapidly phosphorylates nf- b1 p105 on serine 927 in the pest region romashkova et al. demonstrated that akt binds to and activates inhibitor of kappa b kinase-alfa (ikkalfa), which in turn phosphorylates and thereby promotes the degradation of the inhibitory cofactor of nf-kb, i-kb the scf-betatrcp complex is responsible for the ubiquitination of p100 and p105 following their phosphorylation by ikk.

CHUK up-regulates the activity of IKBKB by phosphorylation at Ser177 (AKELDQGsLCTSFVG), Ser181 (DQGSLCTsFVGTLQY).
  Evidence (PMID 10022904; in vitro): Our data indicate that IKKα stimulates IKKβ kinase activity for the IκBα substrate. Finally, we demonstrate that IKKα can phosphorylate IKKβ in in vitro kinase assays.

MAP3K7 (Mitogen-activated protein kinase kinase kinase 7) up-regulates the activity of MAP3K7 by phosphorylation at Ser192 (HMTNNKGsAAWMAPE), Thr178 (LKICDFGtACDIQTH), Thr184 (GTACDIQtHMTNNKG), Thr187 (CDIQTHMtNNKGSAA).
  Evidence (PMID 10702308; Homo sapiens): A mutant of TAK1 that lacks kinase activity is not phosphorylated either following IL-1 treatment or when coexpressed with TAB1, indicating that TAK1 phosphorylation is due to autophosphorylation. Furthermore, mutation to alanine of a conserved serine residue (Ser-192) in the activation loop between kinase domains VII and VIII abolishes both phosphorylation and activation of TAK1. These results suggest that IL-1 and ectopic expression of TAB1 both activate TAK1 via autophosphorylation of Ser-192.
  Evidence (PMID 20538596; in vitro): Analyses of phosphorylation site mutants of the activation segment indicate that autophosphorylation of Ser-192 precedes TAB1 phosphorylation and is followed by sequential phosphorylation of Thr-178, Thr-187, and finally Thr-184. Finally, we present a model for the chronological order of events governing TAB1-induced TAK1 autoactivation.

MAP3K7 up-regulates the activity of NfKb-p65/p50 (complex) (indirect).
  Evidence (PMID 9480845; Homo sapiens): Overexpression of tak1 together with its activator protein, tak1 binding protein 1 (tab1), induced the nuclear translocation of nf-kappa b p50/p65 heterodimer accompanied by the degradation of i kappa b alpha and i kappa b beta, and the expression of kappa b-dependent reporter gene...[]...These Results suggest that tak1 induces nf-kappa b activation through a novel nik-independent signaling pathway

MAP3K7 up-regulates the activity of IKBKG by binding; target in IKK-complex.
  Evidence (PMID 20038579; Homo sapiens): This result suggests that ikkgamma/nemo binds to the polyubiquitinated tak1.

MAP3K7 up-regulates the activity of TAB1 by phosphorylation at Ser457 (TQSSSSSsDGGLFRS), Ser453 (TNTHTQSsSSSSDGG), Ser456 (HTQSSSSsSDGGLFR), Ser452 (STNTHTQsSSSSSDG).
  Evidence (PMID 22216226; Homo sapiens, HEK-293 cell): We identified amino acids (aa) 452/453 and 456/457 of TAB1 as novel sites phosphorylated by TAK1 as well as by p38 MAPK in intact cells as well as in vitro.

MAP3K7 up-regulates the activity of IKBKB by phosphorylation at Ser177 (AKELDQGsLCTSFVG), Ser181 (DQGSLCTsFVGTLQY); target in IKK-complex.
  Evidence (PMID 19632174; Homo sapiens): Tak1 become activated and then phosphorylates and activates ikk2 which in turn now phosphorylates ikba, marking it for k48-ubiquitination and proteasomal degradation. tak1 kinase complex phosphorylates and activates ikk in a manner that depends on traf6 and ubc13-uev1a our studies suggests that tak1_ acts as an upstream activating kinase for ikkbeta.
  Evidence (PMID 11460167; Homo sapiens): Tak1 become activated and then phosphorylates and activates ikk2 which in turn now phosphorylates ikba, marking it for k48-ubiquitination and proteasomal degradation. tak1 kinase complex phosphorylates and activates ikk in a manner that depends on traf6 and ubc13-uev1a our studies suggests that tak1_ acts as an upstream activating kinase for ikkbeta.

MAP3K7 up-regulates the activity of MAP2K4 by phosphorylation.
  Evidence (PMID 9278437; Homo sapiens): Mitogen-activated protein kinase kinase 4 (mkk4)/stress-activated protein kinase/extracellular signal-regulated kinase (sek1), a dual-specificity kinase that phosphorylates and activates jnk, synergized with tak1 in activating jnk.Taken together, these results identify TAK1 as a regulator in the HPK1 --> TAK1 --> MKK4/SEK1 --> JNK kinase cascade and indicate the involvement of JNK in the TGF-beta signaling pathway.

MAP3K7 up-regulates the activity of IKK-complex (complex) by phosphorylation.
  Evidence (PMID 21232017; Homo sapiens): Tak1 become activated and then phosphorilates and activates ikk2 whic in turn now phosphorylates ikba, marking it for k48-ubiquitination and proteasomal degradation.
  Evidence (PMID 21133840; Homo sapiens): RIP-1 recruitment of MEKK-3 and transforming growth factor-beta (TGFbeta)-activated kinase (TAK1) subsequently activates the IKK (inhibitor of κB kinase) complex

MAP3K7 increases the expression of NFKB1 by transcriptional regulation (indirect).
  Evidence (PMID 9480845; Homo sapiens, HeLa cell): These results suggest that tak1 induces nf-kappa b activation through a novel nik-independent signaling pathway.

MAP3K7 up-regulates the activity of MAP2K3 by phosphorylation.
  Evidence (PMID 21902831; Homo sapiens, myoblast): TAK1 can phosphorylate and activate MAP kinase kinase 3/6 (MKK3/6), and numerous studies have demonstrated a requirement for MKK3/6 activity in the initiation of myoblast differentiation, again in a p38-dependent manner.
  Evidence (PMID 17299140; Mus musculus): Taken together, our data indicate that TAK1 and TAB1 play a pivotal role as upstream signal transducers activating the MKK3-p38 MAPK signaling cascade that leads to the induction of type I collagen expression by TGF-beta(1). In addition, our findings also suggest that TAK1 has a novel function in regulation of the steady-state protein levels of MKK3 and p38 MAPK.

MAP3K7 up-regulates IKK-complex (complex) by phosphorylation.
  Evidence (PMID 11460167; Homo sapiens): Tak1 kinase complex phosphorylates and activates ikk in a manner that depends on traf6 and ubc13-uev1a

MAP3K7 up-regulates the activity of MAP2K7 by phosphorylation.
  Evidence (PMID 21552290; Homo sapiens): TAK1 also phosphorylates and activates MKK6 and MKK7, leading to the activation of p38 and JNK kinase pathways, which may also contribute to disease pathogenesis (
  Evidence (PMID 17110930; Homo sapiens, HEK-293 cell): Upon TNFα stimulation, MEKK1, ASK1, and TAK1 phosphorylate and activate MKK7, which in turn activates JNK

MAP3K7 destabilizes NFKBIA (indirect).
  Evidence (PMID 9480845; Homo sapiens, HeLa cell): Overexpression of tak1 together with its activator protein, tak1 binding protein 1 (tab1), induced the nuclear translocation of nf-kappa b p50/p65 heterodimer accompanied by the degradation of i kappa b alpha and i kappa b beta, and the expression of kappa b-dependent reporter gene.

RIPK2 (Receptor-interacting serine/threonine-protein kinase 2) up-regulates the activity of IKBKG (indirect); target in IKK-complex.
  Evidence (PMID 16493424; Homo sapiens): In the case of NOD2, activation of RICK leads to K63 (Lys63)-linked polyubiquitylation of IKKgamma, the scaffold of the inhibitor of NF-kappaB (IkappaB)-kinase complex (the IKK complex), which also consists of IKKalpha and IKKbeta. This is followed by the phosphorylation of IKKbeta, as well as the phosphorylation of IkappaB and the release of nuclear factor-kappaB (NF-kappaB) for translocation to the nucleus. So, in activating the IKK complex, RICK either activates an E3 ubiquitin ligase that promotes K63-linked polyubiquitylation or inhibits an enzyme (such as cylindromatosis protein, CYLD) that de-ubiquitylates proteins that are modified with K63-linked polyubiquitin, so RICK does not require its own kinase activity for this function.

RIPK2 up-regulates the activity of TRAF6 by binding.
  Evidence (PMID 33935757; Homo sapiens, intestine-407 cell): Binding of bacterial MDP or viral RNA to NOD2 results in the association of RIPK2 with TRAF6 and subsequent activation of TRAF6.

RIPK2 up-regulates the activity of RIPK2 by phosphorylation at Ser176 (KWRMMSLsQSRSSKS).
  Evidence (PMID 16824733; Homo sapiens): In summary, our results indicate that s176 is a regulatory autophosphorylation site for rip2 and that s176 phosphorylation can be used to monitor the activation state of rip2.

RIPK2 up-regulates the activity of MAP2K7 by phosphorylation.
  Evidence (PMID 35115556; Homo sapiens): Collectively, the results suggest that RIPK2 binds to and activates MKK7. Radioactive in vitro kinase assay showed that RIPK2 can directly phosphorylate kinase-dead (K149A) MKK7 (Fig.  xref ).

EGFR (Epidermal growth factor receptor) up-regulates the activity of EGFR by phosphorylation at Tyr1092 (TFLPVPEyINQSVPK), Tyr1069 (EDSFLQRySSDPTGA), Tyr1016 (DVVDADEyLIPQQGF), Tyr1110 (GSVQNPVyHNQPLNP), Tyr1172 (ISLDNPDyQQDFFPK), Tyr1197 (STAENAEyLRVAPQS), Tyr869 (LGAEEKEyHAEGGKV).
  Evidence (PMID 16122376; Mus musculus, 32D cell; Dimerization mediated by a beta hairpin, which protudes from the S1 domains of each ligand bound monomer): EGFR possesses three major and two minor tyrosine autophosphorylation sites located at Y1068, Y1148, Y1173, and at Y992 and Y1086 respectively. In addition, EGFR Y1114 is preceded by glutamic acid (Figure 1), which should be preferred by the EGFR kinase as indicated in previous work
  Evidence (PMID 10653583; Homo sapiens, HeLa cell; Dimerization mediated by a beta hairpin, which protudes from the S1 domains of each ligand bound monomer): After binding of epidermal growth factor (EGF), the EGF receptor (EGFR) becomes autophosphorylated via tyrosine.
  Evidence (PMID 10635327; Homo sapiens): Initially, an autophosphorylation reaction creates docking sites for several signaling proteins, including a Cbl binding site at tyrosine 1045 of EGFR.

EGFR up-regulates the activity of STAT3 by phosphorylation.
  Evidence (PMID 22693070; Homo sapiens, breast cancer cell): The transcription factors stat1, stat3, and stat5 are directly phosphorylated by erbb-1, subsequent to which they dimerize through phosphotyrosine-sh2 domain interactions and translocate to the nucleus to activate gene trascription critical for proliferation.
  Evidence (PMID 14967450; Homo sapiens): The transcription factors stat1, stat3, and stat5 are directly phosphorylated by erbb-1, subsequent to which they dimerize through phosphotyrosine-sh2 domain interactions and translocate to the nucleus to activate gene trascription critical for proliferation.

EGFR down-regulates the activity of SPRED1 by phosphorylation at Ser105 (KFGLTFQsPADARAF).
  Evidence (PMID 32697994; Homo sapiens, HEK-293 cell): We show that oncogenic EGFR(L858R) signaling leads to the phosphorylation of SPRED1 on serine 105, disrupting the SPRED1-neurofibromin complex. The structural, biochemical, and biological results provide new mechanistic insights about how SPRED1 interacts with neurofibromin and regulates active KRAS levels in normal and pathologic conditions.

EGFR up-regulates STAT5A by binding.
  Evidence (PMID 10358079; Homo sapiens, A-431 cell): We identified stat5 as a direct binding partner to egfr and erbb4 and discovered new recognition motifs for shc and stat5.Egf stimulation and subsequent phosphorylation of egfr at tyrosine y978, y998 and y869 would then subsequently lead to recruitment and activation of stat5.
  Evidence (PMID 16729043; Homo sapiens): We identified stat5 as a direct binding partner to egfr and erbb4 and discovered new recognition motifs for shc and stat5.Egf stimulation and subsequent phosphorylation of egfr at tyrosine y978, y998 and y869 would then subsequently lead to recruitment and activation of stat5.

EGFR up-regulates the activity of JAK2 (indirect).
  Evidence (PMID 15284024; Mus musculus, keratinocyte; JAK activation occurs upon ligand-mediated receptor multimerization because two JAKs are brought into close proximity, allowing trans-phosphorylation. The activated JAKs subsequently phosphorylate additional targets, including both the receptors and the major substrates, STATs.): Two possibilities for STAT activation exist: a janus kinase (JAK)-dependent and a JAK-independent mechanism. Herein, we demonstrate that EGFR overexpression in primary esophageal keratinocytes activates STAT in a JAK-dependent fashion

IFNG (Interferon gamma) down-regulates the activity of NfKb-p65/p50 (complex) (indirect).
  Evidence (PMID 23667107; Mus musculus): Early inhibition of IL-1β expression by IFN-γ is mediated by impaired binding of NF-κB to the IL-1β promoter but is independent of nitric oxide.

IFNG increases the expression of RIPK2 by transcriptional regulation (indirect).
  Evidence (PMID 18647246; Homo sapiens): NOD2, toll-like receptor 4 (TLR4) and the adapter protein receptor-interacting protein 2 (RIP2) are induced by tumor-necrosis factor-alpha (TNF-alpha) and interferon-gamma (IFN-gamma) in the bronchial epithelial cell line BEAS-2B.

IFNG up-regulates the activity of IL6 by transcriptional regulation (indirect).
  Evidence (PMID 9198002; Homo sapiens, keratinocyte cell line): IFN-gamma (10-50 ng/ml) induced IL-6 and IL-8 production dose dependently.

IFNG increases the expression of NOD2 by transcriptional regulation (indirect).
  Evidence (PMID 18647246; Homo sapiens, BEAS-2B/BBM cell): NOD2, toll-like receptor 4 (TLR4) and the adapter protein receptor-interacting protein 2 (RIP2) are induced by tumor-necrosis factor-alpha (TNF-alpha) and interferon-gamma (IFN-gamma) in the bronchial epithelial cell line BEAS-2B.

IL6R (Interleukin-6 receptor subunit alpha) up-regulates the activity of JAK2 by phosphorylation.
  Evidence (PMID 23869758; Homo sapiens): On binding of IL-6 to its receptor IL-6R, JAK2 is phosphorylated, then STAT3 is phosphorylated by JAK2

GATA3 (Trans-acting T-cell-specific transcription factor GATA-3) up-regulates GATA3.
  Evidence (PMID 16386358; Homo sapiens): Experimental data indeed supports the existence of a positive circuit involvingGATA-3 that excludes IL-4 and STAT-6, specifically in mouse cells

GATA3 increases the expression of IL4 by transcriptional regulation (indirect).
  Evidence (PMID 12876556; Homo sapiens, T-lymphocyte): Initiation of transcription of the gene encoding IL-4 in naive T(H) cells is regulated by the T(H) 2-specific transcription factor GATA3

GATA3 up-regulates the activity of T-lymphocyte_diff (phenotype) (indirect).
  Evidence (PMID 22267605; Mus musculus): Transcription factor GATA-3 is known to be vital for the development of T cells at multiple stages in the thymus and for Th2 differentiation in the peripheral organs

TGFBR2 (TGF-beta receptor type-2) up-regulates the activity of TGFBR2 by phosphorylation at Tyr259 (KGRFAEVyKAKLKQN), Tyr336 (AKGNLQEyLTRHVIS), Tyr424 (GQVGTARyMAPEVLE), Ser213 (TRKLMEFsEHCAIIL), Ser409 (LRLDPTLsVDDLANS).
  Evidence (PMID 9169454; in vitro): Tryptic mapping and amino acid sequencing of in vitro autophosphorylated type ii receptor cytoplasmic domain allowed the localization of the sites of tyrosine phosphorylation to positions 259, 336, and 424. Replacement of all three tyrosines with phenylalanines strongly inhibited the kinase activity of the receptor, suggesting that tyrosine autophosphorylation may play an autoregulatory role for the kinase activity of this receptor.
  Evidence (PMID 9155023; Homo sapiens, HEK-293T cell): Here we show that TbetaRII kinase is regulated intricately by autophosphorylation on at least three serine residues. Ser213, in the membrane-proximal segment outside the kinase domain, undergoes intra-molecular autophosphorylation which is essential for the activation of TbetaRII kinase activity, activation of TbetaRI and TGF-beta-induced growth inhibition.
  Evidence (PMID 9155023; Homo sapiens, HEP-3B cell): Ser213, in the membrane-proximal segment outside the kinase domain, undergoes intra-molecular autophosphorylation which is essential for the activation of TbetaRII kinase activity, activation of TbetaRI and TGF-beta-induced growth inhibition. In contrast, phosphorylation of Ser409 and Ser416, located in a segment corresponding to the substrate recognition T-loop region in a three-dimensional structural model of protein kinases, is enhanced by receptor dimerization and can occur via an intermolecular mechanism. Phosphorylation of Ser409 is essential for TbetaRII kinase signaling, while phosphorylation of Ser416 inhibits receptor function.

TGFBR2 down-regulates the activity of TGFBR2 by phosphorylation at Ser416 (SVDDLANsGQVGTAR); regulator modified by phosphorylation:Ser213.
  Evidence (PMID 9155023; Homo sapiens, HEP-3B cell): Ser213, in the membrane-proximal segment outside the kinase domain, undergoes intra-molecular autophosphorylation which is essential for the activation of TbetaRII kinase activity, activation of TbetaRI and TGF-beta-induced growth inhibition. In contrast, phosphorylation of Ser409 and Ser416, located in a segment corresponding to the substrate recognition T-loop region in a three-dimensional structural model of protein kinases, is enhanced by receptor dimerization and can occur via an intermolecular mechanism. Phosphorylation of Ser409 is essential for TbetaRII kinase signaling, while phosphorylation of Ser416 inhibits receptor function.
  Evidence (PMID 9155023; Homo sapiens): Tbetarii kinase is regulated intricately by autophosphorylation on at least three serine residues. Phosphorylation of ser416 inhibits receptor function.

STAT3 (Signal transducer and activator of transcription 3) up-regulates T_cell_activation (phenotype) (indirect).
  Evidence (PMID 32454942; Homo sapiens): IL-1β, an inflammatory cytokine primarily expressed in activated macrophages, monocytes, and microglia, significantly contributes to MS development. IL-1β promotes differentiation of T cells into Th17 cells via the STAT3 pathway and thereby promotes and aggravates the inflammatory environment in the CNS

STAT3 down-regulates FOXP3 (indirect).
  Evidence (PMID 18156621; Homo sapiens): Our results demonstrate that IL-27 inhibits the acquisition of the Treg phenotype at the level of Foxp3. The inhibitory effect of IL-27 on Treg generation was at least partially signal transducer and activator of transcription 3 (STAT3) dependent as examined by targeted STAT3 protein inhibition using small interfering RNA (siRNA)

IRAK1 (Interleukin-1 receptor-associated kinase 1) up-regulates STAT3 by phosphorylation at Ser727 (NTIDLPMsPRTLDSL).
  Evidence (PMID 15465816; Homo sapiens): Irak1 can directly use stat3 as a substrate and cause stat3 serine 727 phosphorylation.

IRAK1 up-regulates the activity of IRAK1 by phosphorylation at Thr387 (RTQTVRGtLAYLPEE), Thr209 (LCEISRGtHNFSEEL), Thr66 (CERSGQRtASVLWPW), Ser376 (GSSPSQSsMVARTQT).
  Evidence (PMID 14625308; Homo sapiens): Sequential autophosphorylation steps in the interleukin-1 receptor-associated kinase-1 regulate its availability as an adapter in interleukin-1 signalingthis identifies irak-1 as a novel type of adapter protein, which employs its own kinase activity to introduce negative charges adjacent to the protein interaction domain, which anchors irak-1 at the active receptor complex. Thus, irak-1 regulates its own availability as an adapter molecule by sequential autophosphorylation.
  Evidence (PMID 11960013; in vitro): In vitro the IRAK-1 activation loop is a good substrate for IRAK-4, and that T387 and S376 are the main sites of phosphorylation by both IRAK-1 and IRAK-4.
  Evidence (PMID 14625308; Homo sapiens, HEK-293 cell): Sequential autophosphorylation steps in the interleukin-1 receptor-associated kinase-1 regulate its availability as an adapter in interleukin-1 signalingthis identifies irak-1 as a novel type of adapter protein, which employs its own kinase activity to introduce negative charges adjacent to the protein interaction domain, which anchors irak-1 at the active receptor complex. Thus, irak-1 regulates its own availability as an adapter molecule by sequential autophosphorylation
  Evidence (PMID 12138165; Chlorocebus aethiops, COS-1 cell): T66E mutations interfered with the ability of IRAK to autophosphorylate. Thr-66 mutations abolished the capacity of IRAK to dimerize.

Genes: ADAM17, AKT1, ATG16L1, BIRC3, CCL2, CHUK, CLIP1, EGFR, FOXP3, GATA3, IFNG, IKBKB, IKBKG, IL12A, IL1B, IL1R1, IL4, IL4R, IL6, IL6R, IRAK1, IRF3, IRF4, ITCH, JAK2, LRP6, MAP2K3, MAP2K4, MAP2K7, MAP3K7, MAPK14, MAPK8, MYD88, NFKB1, NFKBIA, NOD2, NOS2, NOTCH2, PELI3, PRKACA, PRKACB, PRKACG, PTGS2, RBCK1, RELA, RHOU, RIPK2, RNF31, RPS6KA5, SLC15A1, SLC15A4, SPRED1, STAT3, STAT5A, STAT6, TAB1, TAB2, TBK1, TGFBR2, TICAM1, TICAM2, TIRAP, TLR2, TLR4, TNF, TRAF6, TRIP6, VCAM1, XIAP, ZNRF4

Pathway: ULCERATIVE_COLITIS_IBD (part 1 of 3)
SIGNOR pathway: SIGNOR-ULCERATIVE_COLITIS_IBD